MEND syndrome
KEGG disease H02248
Category: Congenital malformation

MEND syndrome (male EBP disorder with neurological defects) is an X-linked recessive condition in males with a phenotype remarkable for Dandy-Walker like congenital brain malformation, cataracts, collodion skin and cryptorchidism. Additional findings of hydrocephalus, dysplasia of the corpus callosum, cardiovascular, craniofacial and skeletal anomalies were regularly seen in patients. MEND syndrome is caused by EBP mutations. EBP is an integral membrane protein located mainly in the endoplasmic reticulum, which has dual functions as an enzyme converting cholestenol into lathosterol and as a high-affinity receptor for anti-ischaemic drugs.

## Genes
  EBP (EBP cholestenol delta-isomerase)

## Pathways
  Steroid biosynthesis (hsa00100)

## Networks
  Cholesterol biosynthesis (nt06034)

## Classification
  Human diseases in ICD-11 classification > 20 Developmental anomalies > Multiple developmental anomalies or syndromes > LD2F  Syndromes with multiple structural anomalies, without predominant body system involvement
  Pathway-based classification of diseases > Lipid/glycolipid metabolism > nt06034  Cholesterol biosynthesis

## Cross-references
  ICD-11: LD2F.1Y
  OMIM: 300960

## References
  Arnold AW et al. Conradi-Hunermann-Happle syndrome in males vs. MEND syndrome (male EBP disorder with neurological defects). Br J Dermatol 166:1309-13 (2012) doi:10.1111/j.1365-2133.2012.10808.x
  Furtado LV et al. A novel X-linked multiple congenital anomaly syndrome associated with an EBP mutation. Am J Med Genet A 152A:2838-44 (2010) doi:10.1002/ajmg.a.33674
